PPM1F: pathway-derived functional interactions
Reactome functional interaction network. Organism: Homo sapiens.

- PPM1F acts on [catalysis] CAMK1, CAMK2A, CAMK2B, CAMK2D, CAMK2G.
- PPM1F is acted on by [expression control] BCL3, CTCF, CTCFL, ETS1, GATA2, HDAC2, RAD21, SIN3A, SPI1, STAT1.
- PPM1F is functionally linked, without direction, to [same reaction] CALM3.